Relations of Homo sapiens ATE1 in Comparative Toxicogenomics Database, through Pathway Commons
This database curates links between chemicals and genes. Its gene-to-gene pairs are inferred by rule, often only because both genes are linked to the same chemical, so the cited papers may not show a direct effect.

ATE1 has its state changed by AQP7 [PMID 11972053, 32406909]; AQP9 [PMID 11972053, 19341753, 32406909]; AS3MT [PMID 28537708, 32406909]; CTSL [PMID 23968587, 32406909]; GSTO1 [PMID 16930657, 32406909]; PNP [PMID 12928150, 19248796, 32406909]; SLCO1B1 [PMID 16479312, 32406909].
ATE1 is affected by (-)-epigallocatechin 3-gallate [PMID 22079256]; 17beta-estradiol [PMID 22574217]; 4,4'-sulfonyldiphenol [PMID 31601247]; Bisphenol B [PMID 34186270]; acrolein [PMID 32699268, 32845096]; all-trans-retinoic acid [PMID 33167477]; alpha-pinene [PMID 32699268]; aristolochic acid A [PMID 33212167]; arsenite(3-) [PMID 32406909]; benzo[a]pyrene [PMID 22228805, 26238291, 27901495]; bisphenol A [PMID 26063408, 29097150, 32028606, 33221593, 34186270]; bortezomib [PMID 20977926]; caffeine [PMID 35688186]; cyclosporin A [PMID 25562108]; doxorubicin [PMID 29803840]; ethyl methanesulfonate [PMID 23649840]; formaldehyde [PMID 23649840]; fulvestrant [PMID 31601247]; ivermectin [PMID 32959892]; ozone [PMID 32699268, 32845096]; paracetamol [PMID 21420995]; potassium chromate [PMID 22079256]; sunitinib [PMID 31533062]; volatile organic compound [PMID 32699268].
ATE1 is in a complex with G3BP1.